Pathway: IMP biosynthesis via salvage pathway
Organism: Plasmodium falciparum (isolate K1 / Thailand)

Class: Purine metabolism

Sub-pathway: IMP from hypoxanthine
Step 1 of 1: Hypoxanthine-guanine-xanthine phosphoribosyltransferase, gene LACZ, UniProt P07833, EC 2.4.2.22, 2.4.2.8
  hypoxanthine + 5-phospho-alpha-D-ribose 1-diphosphate => IMP + diphosphate [RHEA:17973]
  guanine + 5-phospho-alpha-D-ribose 1-diphosphate => GMP + diphosphate [RHEA:25424]
  xanthine + 5-phospho-alpha-D-ribose 1-diphosphate => XMP + diphosphate [RHEA:10800]
  Cofactors: Mg(2+)
  Location: Cytoplasm
  Function: Catalyzes the transfer of a ribosyl phosphate group from 5-phosphoribose 1-diphosphate to the N(9) of hypoxanthine, guanine or xanthine, leading to IMP, GMP and XMP, respectively. Plays a central role in the generation of purine nucleotides through the purine salvage pathway.
